# CHRNA3
Organism: Homo sapiens
Identifier: P32297
Protein name: Neuronal acetylcholine receptor subunit alpha-3

Regulation collected from pathway and interaction resources:
- SLURP1 (Secreted Ly-6/uPAR-related protein 1) acts on CHRNA3 [CellChatDB, Cellinker; PMID 29192197]
- SLURP2 (Secreted Ly-6/uPAR domain-containing protein 2) acts on CHRNA3 [CellChatDB, Cellinker; PMID 27485575]
- ASCL1 (Achaete-scute homolog 1) induces transcription of CHRNA3 [ExTRI, TRRUST, DoRothEA confidence D; PMID 20124469]
- Transcription factors without a cited paper, each induces transcription of CHRNA3: ETS1 [TFactS]
- Binding partners, no direction known: CHRNB4 [HINT, HPRD; PMID 31488329, 1689727, 1725184]

Intercellular roles and location: cell surface, extracellular, intracellular, ion channel, plasma membrane, plasma membrane transmembrane, receptor, transmembrane, transporter